A pathway in Mus musculus.

Interactions (the order is not curated; it follows the arrows of the diagram):
1. Stmn1 {P at Ser25, P at Ser38} -> Stmn1 (catalysed by Pdgfra)
2. Stmn1 -| Depolymerization
3. Depolymerization -> Polymerization (inhibited by Vinblastine; promoted by Stmn1 {P at Ser25, P at Ser38})
4. Depolymerization -> Spindle assembly checkpoint (SAC)
5. Spindle assembly checkpoint (SAC) -> Apoptosis
6. Spindle assembly checkpoint (SAC) -> Mitotic slippage

Genes and proteins (2): Pdgfra, Stmn1

Metabolites: Vinblastine

This is the pathway: PDGFR-alpha and STMN1 cooperate to exacerbate cytotoxic effects of vinblastine
Organism: Mus musculus. WikiPathways WP4398.
Classified as: glioblastoma; cell cycle pathway

Stathmin (SMTMN1) normally binds to alpha-beta tubulin heterodimers, but this process is negatively regulated by phosphorylation. In this way phosphorylated Stathmin indirectly promotes polymerization. PDGFRα dephosphorylates STMN1, which leads to increased tubulin depolymerization. Vinblastine inhibits polymerization, effectively resulting in depolymerization. During mitosis, this triggers the defense mechanism "spindle assembly checkpoint" (SAC), which and results in either apoptosis or mitotic slippage.

References:
- Jun HJ et al. (2018) A PDGFRα-driven mouse model of glioblastoma reveals a stathmin1-mediated mechanism of sensitivity to vinblastine. Nat Commun. PMID 30082792